OR13C5 (olfactory receptor, family 13, subfamily C, member 5)
Signalling relations curated in SPIKE. Organism: Homo sapiens.

- Member of: Olfactory receptors-F13 (family)